Caption: (a) THE1 is involved in the response to the inhibition of cellulose biosynthesis. Cellulose biosynthesis takes place in cellulose synthase complexes (CSCs) and can be inhibited by mutations in the CELLULOSE SYNTHASE enzyme, like in the procuste (prc1-1) mutant, or by chemical inhibitors such as isoxaben. No co-receptors of THE1 have been described so far. Potential co-receptors of THE1 are LEUCINE-RICH REPEAT EXTENSINs (LRXs), the glycosylphosphatidylinositol-anchored proteins (GPI-AP) LORELEI (LRE) and LRE-like GPI-APs (LLGs), RECEPTOR-LIKE PROTEINs (RLPs), and other Catharantus roseus RECEPTOR-LIKE KINASE 1-LIKE (CrRLK1L) proteins. Initial downstream components could be RECEPTOR-LIKE CYTOPLASMIC KINASES (RLCKs), GUANINE EXCHANGE FACTORs (GEFs), and RHO OF PLANTS (ROP). Responses to cellulose biosynthesis inhibition include production of reactive oxygen species (ROS), ectopic lignification, inhibition of root growth, jasmonic acid production, and the expression of genes involved in pattern-triggered immunity (PTI). (b) Responses mediated by THE1 in response to treatment with the RAPID ALKALINIZATION FACTOR 34 (RALF34) ligand. Little is known about when and how the RALF34 ligand is released. It is not known if RALF34 binds pectin like other RALFs. THE1 binds RALF34 with its ectodomain, which may involve co-receptors and could alter interactions with immediate downstream components. RALF34 treatment leads to calcium influx, apoplastic pH alkalinization, increased expression of PROSCOOP18, and inhibition of root growth. RALF34 and THE1 also play a role in the fine-tuning of lateral root development. (c) Hypothetical model of THE1 involvement in osmotic stress responses. The related CrRLK1L FERONIA (FER) represses ABA signaling through GEF1/4/10, ROP11, and the ABI2 phosphatase. THE1 was shown to interact with GEF4, and this interaction may affect the ABA signaling pathway through GEF4. THE1 may also be involved in the pathway by directly interacting with FER. (d) Hypothetical modes of post-translational regulation of THE1. Regulation of THE1 may take place through phosphorylation, ubiquitination, or receptor internalization
Paper: The function of the Arabidopsis receptor kinase THESEUS1 in plant cell wall integrity maintenance: from evolutionary origin to future perspectives. Steven T. W. Zwartkruis, et al. Plant J. 2026 Jan 01;125(2). PMC7618880, F3
Pathway figure: The functions and regulation of THESEUS1 (THE1)
